A human disease entry

Genes:
  (AAT3/LDS2) TGFBR2 (transforming growth factor beta receptor 2)
  (AAT4) MYH11 (myosin heavy chain 11)
  (AAT5/LDS1) TGFBR1 (transforming growth factor beta receptor 1)
  (AAT6) ACTA2 (actin alpha 2, smooth muscle)
  (AAT7) MYLK (myosin light chain kinase)
  (AAT8) PRKG1 (protein kinase cGMP-dependent 1)
  (AAT9) MFAP5 (microfibril associated protein 5)
  (AAT10) LOX (lysyl oxidase)
  (AAT11) FOXE3 (forkhead box E3)
  (AAT12) THSD4 (thrombospondin type 1 domain containing 4)

Pathways:
  Calcium signaling pathway (hsa04020)
  Vascular smooth muscle contraction (hsa04270)
  Cytoskeleton in muscle cells (hsa04820)

Networks:
  Hormone/cytokine signaling (nt06325)
  TGFB signaling (nt06507)
  Calcium signaling (nt06528)
  Cytoskeleton in muscle cells (nt06539)

This disease is Familial thoracic aortic aneurysm and dissection.
KEGG disease H00801
Also called: Aortic aneurysm familial thoracic type (AAT)
Category: Cardiovascular disease

Thoracic aortic aneurysms leading to acute aortic dissections (TAAD) are the major diseases that affect the thoracic aorta. While majority of the cases are sporadic, more than 20% are inherited as a single gene disorder. Familial TAAD is diagnosed based on the presence of dilatation and/or dissection of the thoracic aorta, absence of clinical features of Marfan syndrome, Loeys-Dietz syndrome, or vascular Ehlers-Danlos syndrome, and presence of a positive family history of TAAD. TGFBR2, TGFBR1, MYH11, ACTA2, and two loci on other chromosomes, AAT1 and AAT2, are associated with familial TAAD.

Subgroups:
  Loeys-Dietz syndrome (LDS)
  Meester-Loeys syndrome

Classification:
  Human diseases in ICD-11 classification > 11 Diseases of the circulatory system > Diseases of arteries or arterioles > BD50  Aortic aneurysm or dissection
  Pathway-based classification of diseases > Signal transduction > nt06507  TGFB signaling
  Pathway-based classification of diseases > Signal transduction > nt06528  Calcium signaling
  Pathway-based classification of diseases > Cellular processes > nt06539  Cytoskeleton in muscle cells
  Pathway-based classification of diseases > Endocrine system > nt06325  Hormone/cytokine signaling

Cross-references:
  ICD-11: BD50.3
  MeSH: C562834 C564627 C537784 C567085
  OMIM: 607086 607087 132900 611788 613780 615436 616166 617168 617349 619825

References:
  Milewicz DM et al. Genetic basis of thoracic aortic aneurysms and dissections: focus on smooth muscle cell contractile dysfunction. Annu Rev Genomics Hum Genet 9:283-302 (2008) doi:10.1146/annurev.genom.8.080706.092303
  Milewicz DM and Regalado E. Thoracic Aortic Aneurysms and Aortic Dissections GeneReviews (1993)
  Guo DC et al. Familial thoracic aortic aneurysms and dissections: identification of a novel locus for stable aneurysms with a low risk for progression to aortic dissection. Circ Cardiovasc Genet 4:36-42 (2011) doi:10.1161/CIRCGENETICS.110.958066
  Erbel R et al. Diagnosis and management of aortic dissection. Eur Heart J 22:1642-81 (2001) doi:10.1053/euhj.2001.2782
  Pannu H et al. Mutations in transforming growth factor-beta receptor type II cause familial thoracic aortic aneurysms and dissections. Circulation 112:513-20 (2005) PMID:16027248 [TGFBR2]
  Zhu L et al. Mutations in myosin heavy chain 11 cause a syndrome associating thoracic aortic aneurysm/aortic dissection and patent ductus arteriosus. Nat Genet 38:343-9 (2006) PMID:16444274 [MYH11]
  Matyas G et al. Identification and in silico analyses of novel TGFBR1 and TGFBR2 mutations in Marfan syndrome-related disorders. Hum Mutat 27:760-9 (2006) PMID:16791849 [TGFBR1]
  Guo DC et al. Mutations in smooth muscle alpha-actin (ACTA2) lead to thoracic aortic aneurysms and dissections. Nat Genet 39:1488-93 (2007) PMID:17994018 [ACTA2]
  Wang L et al. Mutations in myosin light chain kinase cause familial aortic dissections. Am J Hum Genet 87:701-7 (2010) PMID:21055718 [MYLK]
  Guo DC et al. Recurrent gain-of-function mutation in PRKG1 causes thoracic aortic aneurysms and acute aortic dissections. Am J Hum Genet 93:398-404 (2013) PMID:23910461 [PRKG1]
  Barbier M et al. MFAP5 loss-of-function mutations underscore the involvement of matrix alteration in the pathogenesis of familial thoracic aortic aneurysms and dissections. Am J Hum Genet 95:736-43 (2014) PMID:25434006 [MFAP5]
  Guo DC et al. LOX Mutations Predispose to Thoracic Aortic Aneurysms and Dissections. Circ Res 118:928-34 (2016) PMID:26838787 [LOX]
  Kuang SQ et al. FOXE3 mutations predispose to thoracic aortic aneurysms and dissections. J Clin Invest 126:948-61 (2016) PMID:26854927 [FOXE3]
  Elbitar S et al. Pathogenic variants in THSD4, encoding the ADAMTS-like 6 protein, predispose to inherited thoracic aortic aneurysm. Genet Med 23:111-122 (2021) PMID:32855533 [THSD4]
